Organism: Mus musculus
Source: miRTarBase
Content: experimentally tested microRNA to target interactions; genes are those of the organism named

Repressed targets with strong evidence (2):
- Fnip1 (folliculin interacting protein 1): Luciferase reporter assay, Western blotting, Immunoprecipitaion (IP), RNA-seq, Immunofluorescence, qRT-PCR, Flow cytometry; PMID 32037961
- Tcf12 (transcription factor 12): Luciferase reporter assay, Western blotting, Immunoprecipitaion (IP), RNA-seq, Immunofluorescence, qRT-PCR, Flow cytometry; PMID 32037961

Weak evidence from HITS-CLIP, PMID 21258322 (3):
Ccnd1, Pbx2, Zfp617

Weak evidence from HITS-CLIP, PMID 23142080 (2):
Phf3 Pknox1

Weak evidence from HITS-CLIP, PMID 23597149 (1):
- Mcl1 (myeloid cell leukemia sequence 1)

Weak evidence from HITS-CLIP, PMID 25083871 (4):
Auts2, Foxp2, Pcdhb17, Slc9d1

microRNA: mmu-miR-208b-3p
